Regulon: CNAG_06134 regulon
Species: Cryptococcus neoformans H99
Database: YEASTRACT+
Systematic name: CNAG_06134
Product: hypothetical protein
Targets: 388 genes: 0 with DNA binding evidence, 388 with expression evidence, 0 with both
Sign: positive means that the factor raises the gene's expression

Microarray analysis - WT vs TF Deletion (indirect evidence; PMID 27866167). Strain H99. Condition: Grown in 50 mL YPD at 30 °C for 16 h, subcultured (5 mL into 100 mL fresh YPD) and grown at 25 °C for 5-6 h to OD600 ≈1.0 (exponential growth), after which 50 mL was collected as the zero-time sample and the remaining culture was pelleted, resuspended and incubated for 30 min at 37 °C. Transcription factor gene deletion. Genes negatively regulated (82):
CNAG_00066, CNAG_00074, CNAG_00115, CNAG_00292, CNAG_00311, CNAG_00316, CNAG_00472, CNAG_00485, CNAG_00537, CNAG_00663, CNAG_00683, CNAG_00755, CNAG_00769, CNAG_00804, CNAG_06774, CNAG_06762, CNAG_07464, CNAG_03738, CNAG_03843, CNAG_04023, CNAG_04040, CNAG_03048, CNAG_03020, CNAG_02786, CNAG_02736,
CNAG_02658, CNAG_07564, CNAG_06915, CNAG_05013, CNAG_05074, CNAG_05077, CNAG_07813, CNAG_05177, CNAG_05258, CNAG_06872, CNAG_01395, CNAG_01287, CNAG_01250, CNAG_01191, CNAG_01159, CNAG_01058, CNAG_01036, CNAG_01028, CNAG_02323, CNAG_02309, CNAG_02156, CNAG_02123, CNAG_02093, CNAG_02035, CNAG_06544,
CNAG_06585, CNAG_05794, CNAG_05818, CNAG_05863, CNAG_05940, CNAG_03185, CNAG_03323, CNAG_03405, CNAG_04130, CNAG_04373, CNAG_04844, CNAG_07862, CNAG_07864, CNAG_01478, CNAG_01548, CNAG_01552, CNAG_01602, CNAG_01613, CNAG_01693, CNAG_01701, CNAG_01770, CNAG_01795, CNAG_01893, CNAG_01929, CNAG_06033,
CNAG_06060, CNAG_06267, CNAG_06301, CNAG_06471, CNAG_05432, CNAG_05440, CNAG_05661

Microarray analysis - WT vs TF Deletion (indirect evidence; PMID 27866167). Strain H99. Condition: Grown in 50 mL YPD at 30 °C for 16 h, subcultured (5 mL into 100 mL fresh YPD) and grown at 25 °C for 5-6 h to OD600 ≈1.0 (exponential growth), after which 50 mL was collected as the zero-time sample and the remaining culture was pelleted, resuspended and incubated for 30 min at 37 °C. Transcription factor gene deletion. Genes positively regulated (92):
CNAG_00072, CNAG_00145, CNAG_00185, CNAG_07029, CNAG_00264, CNAG_07345, CNAG_07346, CNAG_00361, CNAG_00473, CNAG_00475, CNAG_00496, CNAG_00560, CNAG_00583, CNAG_00600, CNAG_00718, CNAG_06738, CNAG_06714, CNAG_03648, CNAG_03753, CNAG_03870, CNAG_04002, CNAG_02910, CNAG_02892, CNAG_02855, CNAG_02592,
CNAG_06901, CNAG_05010, CNAG_05167, CNAG_05254, CNAG_06836, CNAG_01414, CNAG_01403, CNAG_01378, CNAG_01367, CNAG_01190, CNAG_01161, CNAG_00995, CNAG_00884, CNAG_02440, CNAG_02434, CNAG_02341, CNAG_02305, CNAG_02081, CNAG_06683, CNAG_06687, CNAG_05715, CNAG_05771, CNAG_05817, CNAG_05828, CNAG_05912,
CNAG_05933, CNAG_07688, CNAG_03176, CNAG_03305, CNAG_03427, CNAG_03486, CNAG_03553, CNAG_04150, CNAG_04269, CNAG_04364, CNAG_04448, CNAG_04492, CNAG_04499, CNAG_04527, CNAG_06998, CNAG_04748, CNAG_04743, CNAG_04738, CNAG_04715, CNAG_04713, CNAG_04651, CNAG_04608, CNAG_01475, CNAG_01476, CNAG_01610,
CNAG_01621, CNAG_01639, CNAG_01647, CNAG_01677, CNAG_01954, CNAG_01981, CNAG_02001, CNAG_06021, CNAG_06302, CNAG_06369, CNAG_06443, CNAG_07943, CNAG_06504, CNAG_05370, CNAG_05508, CNAG_05510, CNAG_05650

Microarray analysis - WT vs TF Deletion (indirect evidence; PMID 27866167). Strain H99. Condition: Grown in 50 mL YPD at 30 °C for 16 h, subcultured (5 mL into 100 mL fresh YPD) and grown at 25 °C for 5-6 h to OD600 ≈1.0 (exponential growth), after which 50 mL was collected as the zero-time sample and the remaining culture was pelleted, resuspended and incubated for 30 min at 40 °C. Transcription factor gene deletion. Genes negatively regulated (63):
CNAG_00088, CNAG_00360, CNAG_00405, CNAG_00417, CNAG_00475, CNAG_00570, CNAG_00596, CNAG_00660, CNAG_00788, CNAG_00844, CNAG_03605, CNAG_03660, CNAG_03663, CNAG_03940, CNAG_04048, CNAG_04097, CNAG_02821, CNAG_02773, CNAG_07801, CNAG_05190, CNAG_05251, CNAG_06812, CNAG_07418, CNAG_01193, CNAG_01149,
CNAG_01087, CNAG_00940, CNAG_00926, CNAG_00923, CNAG_00896, CNAG_02322, CNAG_02262, CNAG_02227, CNAG_02199, CNAG_02123, CNAG_02111, CNAG_02032, CNAG_02022, CNAG_06578, CNAG_06638, CNAG_05674, CNAG_05877, CNAG_05924, CNAG_03166, CNAG_03295, CNAG_03382, CNAG_03401, CNAG_03482, CNAG_04128, CNAG_04439,
CNAG_04866, CNAG_04737, CNAG_01548, CNAG_01855, CNAG_01923, CNAG_07902, CNAG_06512, CNAG_05501, CNAG_05530, CNAG_05536, CNAG_05544, CNAG_05575, CNAG_05652

Microarray analysis - WT vs TF Deletion (indirect evidence; PMID 27866167). Strain H99. Condition: Grown in 50 mL YPD at 30 °C for 16 h, subcultured (5 mL into 100 mL fresh YPD) and grown at 25 °C for 5-6 h to OD600 ≈1.0 (exponential growth). Transcription factor gene deletion. Genes positively regulated (38):
CNAG_00101, CNAG_07321, CNAG_00290, CNAG_00437, CNAG_00445, CNAG_00663, CNAG_03653, CNAG_03816, CNAG_03963, CNAG_03004, CNAG_02590, CNAG_05315, CNAG_06849, CNAG_01377, CNAG_01202, CNAG_02373, CNAG_02210, CNAG_02139, CNAG_02104, CNAG_06542, CNAG_06654, CNAG_05704, CNAG_05903, CNAG_03121, CNAG_03288,
CNAG_03494, CNAG_03541, CNAG_04310, CNAG_04434, CNAG_04479, CNAG_04734, CNAG_01635, CNAG_06012, CNAG_06161, CNAG_06423, CNAG_06510, CNAG_05378, CNAG_05470

Microarray analysis - WT vs TF Deletion (indirect evidence; PMID 27866167). Strain H99. Condition: Grown in 50 mL YPD at 30 °C for 16 h, subcultured (5 mL into 100 mL fresh YPD) and grown at 25 °C for 5-6 h to OD600 ≈1.0 (exponential growth). Transcription factor gene deletion. Genes negatively regulated (53):
CNAG_00119, CNAG_00164, CNAG_00493, CNAG_00632, CNAG_06708, CNAG_03625, CNAG_03647, CNAG_03730, CNAG_02925, CNAG_02709, CNAG_02658, CNAG_04937, CNAG_05026, CNAG_05070, CNAG_05150, CNAG_01296, CNAG_06946, CNAG_01104, CNAG_02187, CNAG_02076, CNAG_02063, CNAG_06592, CNAG_06644, CNAG_05818, CNAG_05841,
CNAG_05884, CNAG_05980, CNAG_03229, CNAG_03241, CNAG_03589, CNAG_04348, CNAG_04874, CNAG_04696, CNAG_04633, CNAG_04594, CNAG_01495, CNAG_01540, CNAG_01544, CNAG_01545, CNAG_01611, CNAG_01649, CNAG_01833, CNAG_06018, CNAG_06034, CNAG_06230, CNAG_06280, CNAG_06337, CNAG_05452, CNAG_05456, CNAG_05576,
CNAG_05600, CNAG_05603, CNAG_05649

Microarray analysis - WT vs TF Deletion (indirect evidence; PMID 27866167). Strain H99. Condition: Grown in 50 mL YPD at 30 °C for 16 h, subcultured (5 mL into 100 mL fresh YPD) and grown at 25 °C for 5-6 h to OD600 ≈1.0 (exponential growth), after which 50 mL was collected as the zero-time sample and the remaining culture was pelleted, resuspended and incubated for 30 min at 40 °C. Transcription factor gene deletion. Genes positively regulated (71):
CNAG_00259, CNAG_00286, CNAG_07355, CNAG_00566, CNAG_00590, CNAG_00831, CNAG_00843, CNAG_06742, CNAG_06723, CNAG_06722, CNAG_06717, CNAG_03689, CNAG_03775, CNAG_03847, CNAG_03903, CNAG_03932, CNAG_04098, CNAG_03082, CNAG_02994, CNAG_07512, CNAG_02907, CNAG_02895, CNAG_02892, CNAG_02844, CNAG_02709,
CNAG_02593, CNAG_04984, CNAG_04987, CNAG_05194, CNAG_05220, CNAG_05227, CNAG_06838, CNAG_01381, CNAG_01277, CNAG_01084, CNAG_01064, CNAG_00970, CNAG_00960, CNAG_02424, CNAG_02266, CNAG_02170, CNAG_02167, CNAG_02041, CNAG_06587, CNAG_06673, CNAG_06675, CNAG_05795, CNAG_05976, CNAG_05982, CNAG_03488,
CNAG_03499, CNAG_03553, CNAG_03578, CNAG_03584, CNAG_07765, CNAG_04444, CNAG_04913, CNAG_04658, CNAG_01677, CNAG_01746, CNAG_01854, CNAG_01913, CNAG_01969, CNAG_01970, CNAG_06175, CNAG_06259, CNAG_06366, CNAG_06448, CNAG_06452, CNAG_05370, CNAG_05441
